Organism: Homo sapiens
Source: OmniPath curated transcription factor targets

Targets, with the resources that list them (1):
- TLR4 (toll like receptor 4): CollecTRI, DoRothEA, TRRUST; PMID 19846881

Transcription factor: ZNF160 (zinc finger protein 160)
